A human disease entry

Genes:
* (BRKS1) FKBP10 (FKBP prolyl isomerase 10)
* (BRKS2) PLOD2 (procollagen-lysine,2-oxoglutarate 5-dioxygenase 2)

This disease is Bruck syndrome.
KEGG disease H00514
Category: Congenital malformation

Bruck syndrome is a recessively-inherited form of osteogenesis imperfecta in combination with pterygium formation across large joints. In Bruck syndrome, joint mobility is significantly reduced, showing arthrogryposis multiplex congenita.

Classification:
* Human diseases in ICD-11 classification > 20 Developmental anomalies > Multiple developmental anomalies or syndromes > LD24  Syndromes with skeletal anomalies as a major feature

Cross-references:
* ICD-11: LD24.KY
* MeSH: C537406 C537407
* OMIM: 259450 609220

References:
* Shaheen R et al. Mutations in FKBP10 cause both Bruck syndrome and isolated osteogenesis imperfecta in humans. Am J Med Genet A 155A:1448-52 (2011) PMID:21567934 [BRKS1]
* Ha-Vinh R et al. Phenotypic and molecular characterization of Bruck syndrome (osteogenesis imperfecta with contractures of the large joints) caused by a recessive mutation in PLOD2. Am J Med Genet A 131:115-20 (2004) PMID:15523624 [BRKS2]
